Organism: Homo sapiens
Source: UniProt family, family

Members (2):
- CDC42SE1, CDC42SE2

Category: CDC42SE/SPEC